Possible Homo sapiens genes, matched automatically to the figure's text: AIMP2, AKT1, AKT2, AKT3, SPACA9, SPG21, MAPK1, MAPK3, MAPK11, MAPK12, MAPK13, MAPK14, MAPK8, MAPK9, MAPK10, CRK, GRAP2, AHSA1, POLDIP2, HIF1A, VEGFA, VEGFB, VEGFC, VEGFD, PGF

Caption: Angiogenesis in chronic urticaria: Eosinophils and mast cells produce VEGF, histamine, and other inflammatory mediators. Especially, mast cells produce VEGF via the PI3K/Akt/p38 MAPK/HIF-1α signaling pathway. VEGF, vascular endothelial growth factor; PIP3, phosphatidyl inositol 3,4,5 tri-phosphate; HIF, hypoxia-inducible factor-1.
Paper: Angiogenesis in Chronic Inflammatory Skin Disorders. Hyun Ji Lee, et al. Int J Mol Sci. 2021 Nov;22(21):12035. PMC8584589, F4
Pathway figure: Angiogenesis in Chronic Inflammatory Skin Disorders
